Thiamine metabolism in Synechocystis sp. PCC 6803
Subsystem of iSynCJ816, a genome-scale metabolic model of Synechocystis sp. PCC 6803. It holds 2 reactions and 3 genes.
The model file names no subsystems; reactions are grouped by the subsystem or pathway that their identifiers have in BiGG, VMH, KEGG or MetaCyc, so a group may be only a fragment of its pathway.

1. 4 amino 5 hydroxymethyl 2 methylpyrimidine synthetase
   5-amino-1-(5-phospho-D-ribosyl)imidazole + 2 H+ => 4-Amino-5-hydroxymethyl-2-methylpyrimidine + Glycolaldehyde + Phosphate  (cytosol)
   Genes: thiC [SGL_RS15825]

2. Thiazole synthesis from xylulose
   L-Cysteine + 1-deoxy-D-xylulose + Oxidized ferredoxin + L-Tyrosine => 4-Hydroxy-benzyl alcohol + 4-Methyl-5-(2-hydroxyethyl)-thiazole + CO2 + Reduced ferredoxin + H2O + H+ + Ammonium + Pyruvate  (cytosol)
   Genes: thiO [SGL_RS14260] or thiS [SGL_RS13810]